Complex: JUN-TCF4-CTNNB1 complex
Species: Homo sapiens
Database: CORUM
Functions: Wnt signaling pathway; signaling
Purification: pull down
Reference: PMID 16007074

Subunits (3):
- CTNNB1 (catenin beta 1): Catenin beta-1
- JUN (Jun proto-oncogene, AP-1 transcription factor subunit): Transcription factor Jun
- TCF4 (transcription factor 4): Transcription factor 4
